ATP phosphoribosyltransferase regulatory subunit
KEGG ortholog K02502
Symbol: hisZ

## Reactions catalysed
  1-(5-Phospho-D-ribosyl)-ATP + Diphosphate <=> ATP + 5-Phospho-alpha-D-ribose 1-diphosphate (R01071)

## Pathways
  Histidine metabolism (map00340)
  Metabolic pathways (map01100)
  Biosynthesis of secondary metabolites (map01110)
  Biosynthesis of amino acids (map01230)

## Modules
  Histidine biosynthesis, PRPP => histidine (M00026)

## Genes in model organisms
  Bacillus subtilis subsp. subtilis 168: hisZ
  Pseudomonas aeruginosa PAO1: PA4939
  Synechocystis sp. PCC 6803: hisS

## Cross-references
  COG: COG3705

## References
  Sissler M et al. An aminoacyl-tRNA synthetase paralog with a catalytic role in histidine biosynthesis. Proc Natl Acad Sci U S A 96:8985-90 (1999) PMID:10430882 [A.aeolicus, Synechocystis]
  Bond JP and Francklyn C. Proteobacterial histidine-biosynthetic pathways are paraphyletic. J Mol Evol 50:339-47 (2000) PMID:10795825 [L.lactis]
